1-(2,6-dihydroxyphenyl)but-2-en-1-one biosynthetic gene cluster (FunBGCs FBGC00609)

Organism: Daldinia eschscholzii IFB-TL01
Core enzymes: HR-PKS

Genes, in cluster order
- orf3 (456 aa, +): major facilitator superfamily transporter Orf3
- chrB (340 aa, -): trans-acting ketoreductase ChrB
- chrA (2089 aa, +): polyketide synthase ChrA

References: PMID 30746075, doi:10.1039/c8sc03697g